OptFlux repository model iMA871: Alanine, aspartate and asparagine biosynthesis
Organism: an organism that the file does not name
7 reactions and 11 genes.

1. Alanine dehydrogenase (NADH), EC 1.4.1.1
   Pyruvate_C3H4O3 + NADH_C21H29N7O14P2 + NH3_H3N => H2O_H2O + L-Alanine_C3H7NO2 + NAD(+)_C21H27N7O14P2  (cytoplasm)

2. Alanine transaminase, EC 2.6.1.2
   Pyruvate_C3H4O3 + L-Glutamate_C5H9NO4 <=> L-Alanine_C3H7NO2 + 2-Oxoglutarate_C5H6O5  (cytoplasm)
   Genes: g208695

3. Aspartate transaminase, EC 2.6.1.1
   L-Glutamate_C5H9NO4 + Oxaloacetate_C4H4O5 <=> L-Aspartate_C4H7NO4 + 2-Oxoglutarate_C5H6O5  (cytoplasm)
   Genes: ((((g141281 or g45764) or g214397) or g50187) or g186098) or g56390

4. Asparagine synthase, EC 6.3.5.4
   H2O_H2O + L-Aspartate_C4H7NO4 + ATP_C10H16N5O13P3 + L-Glutamine_C5H10N2O3 => AMP_C10H14N5O7P + L-Glutamate_C5H9NO4 + L-Asparagine_C4H8N2O3 + Pyrophosphate_H4O7P2  (cytoplasm)
   Genes: (g131513 or g57091) or g186429

5. Alanine dehydrogenase (NADPH), EC 1.4.1.1
   Pyruvate_C3H4O3 + NH3_H3N + NADPH_C21H30N7O17P3 => H2O_H2O + L-Alanine_C3H7NO2 + NADP(+)_C21H28N7O17P3  (cytoplasm)

6. Aspartate transaminase, EC 2.6.1.1
   Oxaloacetate_C4H4O5 + L-Glutamate_C5H9NO4 <=> L-Aspartate_C4H7NO4 + 2-Oxoglutarate_C5H6O5  (mitochondria)
   Genes: g214270

7. Alanine transaminase, EC 2.6.1.2
   Pyruvate_C3H4O3 + L-Glutamate_C5H9NO4 <=> L-Alanine_C3H7NO2 + 2-Oxoglutarate_C5H6O5  (mitochondria)
   Genes: g208695

Genes: g214270, g208695, g131513, g57091, g186429, g141281, g45764, g214397, g50187, g186098, g56390